Left side:
- L-cysteinyl-[protein]: GENERIC:10131; reactive part L-cysteine residue (CHEBI:29950)
- an acyl-CoA [acyl-CoA(4−)]: CHEBI:58342; formula C22H31N7O17P3SR, charge -4; SMILES [1*]C(=O)SCCNC(=O)CCNC(=O)[C@H](O)C(C)(C)COP(=O)([O-])OP(=O)([O-])OC[C@H]1O[C@@H](n2cnc3c(N)ncnc32)[C@H](O)[C@@H]1OP(=O)([O-])[O-]
Right side:
- an S-acyl-L-cysteinyl-[protein]: GENERIC:16330; reactive part S-acyl-L-cysteine residue (CHEBI:143535)
- CoA [coenzyme A(4−)]: CHEBI:57287; formula C21H32N7O16P3S, charge -4; SMILES CC(C)(COP(=O)([O-])OP(=O)([O-])OC[C@H]1O[C@@H](n2cnc3c(N)ncnc32)[C@H](O)[C@@H]1OP(=O)([O-])[O-])[C@@H](O)C(=O)NCCC(=O)NCCS
Reaction SMILES (left to right): *N[C@@H](CS)C(*)=O.[1*]C(=O)SCCNC(=O)CCNC(=O)[C@H](O)C(C)(C)COP(=O)([O-])OP(=O)([O-])OC[C@H]1O[C@@H](N2C=NC3=C2N=CN=C3N)[C@H](O)[C@@H]1OP(=O)([O-])[O-]>>*N[C@@H](CSC(*)=O)C(*)=O.CC(C)(COP(=O)([O-])OP(=O)([O-])OC[C@H]1O[C@@H](N2C=NC3=C2N=CN=C3N)[C@H](O)[C@@H]1OP(=O)([O-])[O-])[C@@H](O)C(=O)NCCC(=O)NCCS
Status: approved, chemically balanced.

These participants make up RHEA:63372: L-cysteinyl-[protein] + an acyl-CoA = an S-acyl-L-cysteinyl-[protein] + CoA
Gene Ontology function: GO:0019707 protein-cysteine S-acyltransferase activity
General form of 5 reaction(s):
- L-cysteinyl-[protein] + hexadecanoyl-CoA = S-hexadecanoyl-L-cysteinyl-[protein] + CoA (RHEA:36683)
- L-cysteinyl-[protein] + tetradecanoyl-CoA = S-tetradecanoyl-L-cysteinyl-[protein] + CoA (RHEA:59736)
- L-cysteinyl-[protein] + octadecanoyl-CoA = S-octadecanoyl-L-cysteinyl-[protein] + CoA (RHEA:59740)
- L-cysteinyl-[protein] + (9Z)-octadecenoyl-CoA = S-(9Z-octadecenoyl)-L-cysteinyl-[protein] + CoA (RHEA:59744)
- L-cysteinyl-[protein] + (5Z,8Z,11Z,14Z)-eicosatetraenoyl-CoA = S-(5Z,8Z,11Z,14Z-eicosatetraenoyl)-L-cysteinyl-[protein] + CoA (RHEA:59748)
